RHEA:73303: oxaloacetate(out) + phosphate(in) + H(+)(in) = oxaloacetate(in) + phosphate(out) + H(+)(out)

Participants:
- oxaloacetate [oxaloacetate(2−)] (outside): CHEBI:16452; formula C4H2O5, charge -2; SMILES O=C([O-])CC(=O)C(=O)[O-]
- phosphate [hydrogenphosphate] (inside): CHEBI:43474; formula HO4P, charge -2; SMILES O=P([O-])([O-])O
- H(+) [hydron] (inside): CHEBI:15378; formula H, charge 1; SMILES [H+]
- oxaloacetate [oxaloacetate(2−)] (inside): CHEBI:16452; formula C4H2O5, charge -2; SMILES O=C([O-])CC(=O)C(=O)[O-]
- phosphate [hydrogenphosphate] (outside): CHEBI:43474; formula HO4P, charge -2; SMILES O=P([O-])([O-])O
- H(+) [hydron] (outside): CHEBI:15378; formula H, charge 1; SMILES [H+]
Reaction SMILES (left to right): O=C([O-])CC(=O)C(=O)[O-].O=P([O-])([O-])O.[H+]>>O=C([O-])CC(=O)C(=O)[O-].O=P([O-])([O-])O.[H+]
Status: approved, transport across a membrane, chemically balanced.

Enzymes curated in Swiss-Prot (9 proteins, 9 organisms):
- Homo sapiens (Human): UCP2, Dicarboxylate carrier SLC25A8 (P55851; experimental; PMID:24395786)
- Bos taurus (Bovine): UCP2, Dicarboxylate carrier UCP2 (Q3SZI5; by similarity)
- Canis lupus familiaris (Dog) (Canis familiaris): UCP2, Dicarboxylate carrier UCP2 (Q9N2J1; by similarity)
- Cyprinus carpio (Common carp): ucp2, Dicarboxylate carrier UCP2 (Q9W725; by similarity)
- Danio rerio (Zebrafish) (Brachydanio rerio): ucp2, Dicarboxylate carrier UCP2 (Q9W720; by similarity)
- Mus musculus (Mouse): Ucp2, Dicarboxylate carrier UCP2 (P70406; by similarity)
- Pongo abelii (Sumatran orangutan) (Pongo pygmaeus abelii): UCP2, Dicarboxylate carrier UCP2 (Q5R5A8; by similarity)
- Rattus norvegicus (Rat): Ucp2, Dicarboxylate carrier UCP2 (P56500; by similarity)
- Sus scrofa (Pig): UCP2, Dicarboxylate carrier UCP2 (O97562; by similarity)

Literature: PMID:24395786
